# EHF (ETS homologous factor)

Organism: Homo sapiens
Source: CollecTRI2
Regulator class: DNA-binding transcription factor
Content: signed links from curated resources and from text mining of abstracts (ExTRI2); counts in brackets are statements of an increase or a decrease

Activated targets (31):
- ABCB1 (ATP binding cassette subfamily B member 1): ExTRI2 (3 up, 0 down); PMID 27567379
- ACTA1 (actin alpha 1, skeletal muscle): ExTRI2; PMID 35986089
- AQP2 (aquaporin 2): ExTRI2; PMID 28215940
- AVPR2 (arginine vasopressin receptor 2): ExTRI2; PMID 28215940
- CASP3 (caspase 3): ExTRI2; PMID 18037958
- CCNA2 (cyclin A2): ExTRI2; PMID 17172423
- CDH1 (cadherin 1): ExTRI2 (4 up, 0 down); PMID 27923832, 31897200
- CDK1 (cyclin dependent kinase 1): ExTRI2; PMID 17172423
- CDKN1A (cyclin dependent kinase inhibitor 1A): ExTRI2 (2 up, 1 down); PMID 37958443, 26258986, 17627613
- CDKN2A (cyclin dependent kinase inhibitor 2A): ExTRI2, NTNU Curated (3 up, 0 down); PMID 17627613
- CERK (ceramide kinase): ExTRI2; PMID 36410675
- DNAH8 (dynein axonemal heavy chain 8): ExTRI2; PMID 21617703
- E2F1 (E2F transcription factor 1): ExTRI2; PMID 17172423
- ERBB2 (erb-b2 receptor tyrosine kinase 2): ExTRI2 (2 up, 0 down); PMID 27517321, 30694565, 27787520, 12713734, 33907840
- ERBB3 (erb-b2 receptor tyrosine kinase 3): ExTRI2; PMID 27517321, 30694565, 27787520, 33907840
- EZH2 (enhancer of zeste 2 polycomb repressive complex 2 subunit): ExTRI2; PMID 20479932
- GLB1 (galactosidase beta 1): ExTRI2 (2 up, 0 down); PMID 37958443
- HK2 (hexokinase 2): ExTRI2; PMID 37279586
- IL1B (interleukin 1 beta): ExTRI2; PMID 35986089
- INPP4B (inositol polyphosphate-4-phosphatase type II B): ExTRI2 (2 up, 0 down); PMID 33520362
- KRT16 (keratin 16): ExTRI2; PMID 30782177
- LYZ (lysozyme): ExTRI2; PMID 17905856
- MET (MET proto-oncogene, receptor tyrosine kinase): ExTRI2 (2 up, 0 down); PMID 10644770, 33384550
- PDCD1 (programmed cell death 1): ExTRI2; PMID 31441370
- RAD51 (RAD51 recombinase): ExTRI2; PMID 37702443
- RUVBL1 (RuvB like AAA ATPase 1): ExTRI2, NTNU Curated (3 up, 0 down); PMID 21617703
- SPRR1B (small proline rich protein 1B): ExTRI2, TRRUST, SIGNOR, GEREDB, DoRothEA_A (6 up, 0 down); PMID 12682075
- STAT3 (signal transducer and activator of transcription 3): ExTRI2; PMID 27732936
- TGFB1 (transforming growth factor beta 1): ExTRI2 (3 up, 1 down); PMID 30733283, 32372436
- TNFRSF10B (TNF receptor superfamily member 10b): ExTRI2, GOA, GEREDB (4 up, 0 down); PMID 17027647
- VIL1 (villin 1): ExTRI2; PMID 35606410

Repressed targets (30):
- BMI1 (BMI1 proto-oncogene, polycomb ring finger): ExTRI2; PMID 22505649
- CCNB1 (cyclin B1): ExTRI2; PMID 26258986
- CCND1 (cyclin D1): ExTRI2; PMID 26258986
- CFTR (CF transmembrane conductance regulator): ExTRI2; PMID 29572268
- COL2A1 (collagen type II alpha 1 chain): ExTRI2; PMID 18044710
- CSF2 (colony stimulating factor 2): ExTRI2 (1 up, 1 down); PMID 30733283
- CXCR4 (C-X-C motif chemokine receptor 4): ExTRI2 (0 up, 3 down); PMID 33674341
- DCDC2 (doublecortin domain containing 2): ExTRI2, TRRUST, SIGNOR (0 up, 6 down); PMID 22733135
- DCTN6 (dynactin subunit 6): ExTRI2; PMID 17172423
- EHD2 (EH domain containing 2): ExTRI2 (0 up, 2 down); PMID 33520362
- FCER1A (Fc epsilon receptor Ia): ExTRI2 (0 up, 3 down); PMID 26297757
- GATA1 (GATA binding protein 1): ExTRI2; PMID 26297757
- GATA2 (GATA binding protein 2): ExTRI2; PMID 26297757
- IL6 (interleukin 6): ExTRI2, CytReg (1 up, 2 down); PMID 27732936
- KIT (KIT proto-oncogene, receptor tyrosine kinase): ExTRI2 (0 up, 3 down); PMID 26297757
- LIN28A (lin-28 RNA binding posttranscriptional regulator A): ExTRI2 (0 up, 2 down); PMID 27197175
- LIN28B (lin-28 RNA binding posttranscriptional regulator B): ExTRI2 (0 up, 2 down); PMID 27197175
- MMP1 (matrix metallopeptidase 1): ExTRI2, GEREDB (0 up, 2 down); PMID 12444029
- MMP3 (matrix metallopeptidase 3): ExTRI2; PMID 10527851
- NANOG (Nanog homeobox): ExTRI2; PMID 33674341
- NUCKS1 (nuclear casein kinase and cyclin dependent kinase substrate 1): ExTRI2 (0 up, 2 down); PMID 34452885
- PCNA (proliferating cell nuclear antigen): ExTRI2; PMID 26258986
- POU5F1 (POU class 5 homeobox 1): ExTRI2 (0 up, 2 down); PMID 22505649, 33674341
- PSIP1 (PC4 and SRSF1 interacting protein 1): ExTRI2 (0 up, 2 down); PMID 34452885
- SOX2 (SRY-box transcription factor 2): ExTRI2; PMID 33674341, 35664541
- SOX9 (SRY-box transcription factor 9): ExTRI2; PMID 33674341
- STAT5B (signal transducer and activator of transcription 5B): ExTRI2; PMID 26297757
- TWIST1 (twist family bHLH transcription factor 1): ExTRI2; PMID 22505649
- ZEB1 (zinc finger E-box binding homeobox 1): ExTRI2; PMID 33712555
- ZEB2 (zinc finger E-box binding homeobox 2): ExTRI2; PMID 22505649

Targets with no sign in the literature, given a positive sign by the database's default rules (9):
- VCAN (versican): ExTRI2; PMID 30046009
- NFE2L2 (NFE2 like bZIP transcription factor 2): ExTRI2; PMID 35664541
- COP1 (COP1 E3 ubiquitin ligase): ExTRI2; PMID 27820701
- CAT (catalase): ExTRI2; PMID 8250337, 33710662
- FGD6 (FYVE, RhoGEF and PH domain containing 6): ExTRI2; PMID 35116404
- NKX3-1 (NK3 homeobox 1): ExTRI2; PMID 20479932
- ERBB4 (erb-b2 receptor tyrosine kinase 4): ExTRI2; PMID 27787520
- FZD5 (frizzled class receptor 5): ExTRI2; PMID 34014591
- EGFR (epidermal growth factor receptor): ExTRI2; PMID 27787520
